Type: protein
Organism: Homo sapiens

Targets:
[this protein] up-regulates the activity of WDR45 by phosphorylation. PMID 28561066
[this protein] down-regulates the activity of LAT by phosphorylation. PMID 30158528
[this protein] down-regulates LATS1 by phosphorylation at Ser464. PMID 19927127
[this protein] down-regulates the activity of PPP1R12A by phosphorylation. PMID 30622137

Regulator: NUAK2
Identifier: Q9H093
Protein name: NUAK family SNF1-like kinase 2